1,6-anhydro-N-acetylmuramate degradation in Pseudomonas fluorescens (strain Pf0-1)

Class: Amino-sugar metabolism

Member: Anhydro-N-acetylmuramic acid kinase, gene anmK (Pfl01_5100), UniProt Q3K5W7, EC 2.7.1.170
  1,6-anhydro-N-acetyl-beta-muramate + ATP + H2O = N-acetyl-D-muramate 6-phosphate + ADP + H(+) [RHEA:24952]
  Function: Catalyzes the specific phosphorylation of 1,6-anhydro-N-acetylmuramic acid (anhMurNAc) with the simultaneous cleavage of the 1,6-anhydro ring, generating MurNAc-6-P. Is required for the utilization of anhMurNAc either imported from the medium or derived from its own cell wall murein, and thus plays a role in cell wall recycling.
  Evidence for the pathway: by sequence model
